JWS Online model kallenberger2


The SBML for this model was obtained from the BioModels database (BioModels ID: BIOMD0000000524) Biomodels notes: This model contain the equations for one "average cell" with median initial concentrations for CD95, FADD, p55, BID, PrNES_mCherry and PrER_mGFP. Figure 4B in the reference publication gives the simulation and experimental results of several cells (80 different cells). As this model is a "average cell" model, trajectories similar to that of Figure 4B has been reproduced, but for the ligand concentration of 500ng/ml (CD95L = 16.6nM (500ng/ml)). The simulation results are checked with the authors. JWS Online curation: This model was curated by reproducing the figures as described in the BioModels Notes. No additional changes were made.

Intra- and interdimeric caspase-8 self-cleavage controls strength and timing of CD95-induced apoptosis.

  • Stefan M Kallenberger
  • Joel Beaudouin
  • Juliane Claus
  • Carmen Fischer
  • Peter K Sorger
  • Stefan Legewie
  • Roland Eils
Sci Signal 2014; 7 (316):
Abstract
Apoptosis in response to the ligand CD95L (also known as Fas ligand) is initiated by caspase-8, which is activated by dimerization and self-cleavage at death-inducing signaling complexes (DISCs). Previous work indicated that the degree of substrate cleavage by caspase-8 determines whether a cell dies or survives in response to a death stimulus. To determine how a death ligand stimulus is effectively translated into caspase-8 activity, we assessed this activity over time in single cells with compartmentalized probes that are cleaved by caspase-8 and used multiscale modeling to simultaneously describe single-cell and population data with an ensemble of single-cell models. We derived and experimentally validated a minimal model in which cleavage of caspase-8 in the enzymatic domain occurs in an interdimeric manner through interaction between DISCs, whereas prodomain cleavage sites are cleaved in an intradimeric manner within DISCs. Modeling indicated that sustained membrane-bound caspase-8 activity is followed by transient cytosolic activity, which can be interpreted as a molecular timer mechanism reflected by a limited lifetime of active caspase-8. The activation of caspase-8 by combined intra- and interdimeric cleavage ensures weak signaling at low concentrations of CD95L and strongly accelerated activation at higher ligand concentrations, thereby contributing to precise control of apoptosis.

Compartments (id, dimensions, size)
cell cell 3.0 1.0
Species (id, initial quantity, compartment)
Bid Bid 224.0 cell (cell)
CD95 CD95 12.0 cell (cell)
CD95L CD95L 16.6 cell (cell)
DISC DISC 0.0 cell (cell)
DISCp55 DISCp55 0.0 cell (cell)
FADD FADD 90.0 cell (cell)
PrER PrER 0.0 cell (cell)
PrER_mGFP PrER_mGFP 3316.0 cell (cell)
PrNES PrNES 0.0 cell (cell)
PrNES_mCherry PrNES_mCherry 1909.0 cell (cell)
mCherry mCherry 0.0 cell (cell)
mGFP mGFP 0.0 cell (cell)
p18 p18 0.0 cell (cell)
p18inactive p18inactive 0.0 cell (cell)
p30 p30 0.0 cell (cell)
p43 p43 0.0 cell (cell)
p55free p55free 127.0 cell (cell)
tBid tBid 0.0 cell (cell)

Reactions (id, equation, then rate law)
reaction_1 FADD > DISC

kon_FADD * CD95act * FADD * cell
reaction_10 p18 > p18inactive

kdiss_p18 * p18 * cell
reaction_11 Bid > tBid

kBid * Bid * (p43 + p18) * cell
reaction_12 PrNES_mCherry > PrNES + mCherry

kD374probe * PrNES_mCherry * (p43 + p18) * cell
reaction_13 PrER_mGFP > PrER + mGFP

kD374probe * PrER_mGFP * p18 * cell
reaction_2 DISC > FADD

koff_FADD * DISC * cell
reaction_3 p55free + DISC > DISCp55

kDISC * p55free * DISC * cell
reaction_4 DISCp55 > p30

kD216 * DISCp55 * cell
reaction_5 p43 > p18 + DISC

kD216 * p43 * cell
reaction_6 DISCp55 > p43

kD374trans_p55 * DISCp55 * (DISCp55 + p30) * cell
reaction_7 DISCp55 > p43

kD374trans_p43 * DISCp55 * p43 * cell
reaction_8 p30 > p18 + DISC

kD374trans_p55 * p30 * (DISCp55 + p30) * cell
reaction_9 p30 > p18 + DISC

kD374trans_p43 * p30 * p43 * cell

Global parameters

Id Value
CD95act 0.0
KDL 15.421878766215
KDR 8.98496674617627
kBid 0.00052867403363568
kD216 0.0114186392006403
kD374probe 0.00152252549827479
kD374trans_p43 0.00343995957326369
kD374trans_p55 0.000446994772958953
kDISC 0.000491828591049766
kdiss_p18 0.0949914492651531
koff_FADD 0.00566528253772301
kon_FADD 0.000811711012144556

Local parameters

Id Value Reaction

Assignment rules

CD95act = pow(CD95, 3.0) * pow(KDL, 2.0) * CD95L / ((CD95L + KDL) * (pow(CD95, 2.0) * pow(KDL, 2.0) + KDR * pow(CD95L, 2.0) + 2.0 * KDR * KDL * CD95L + KDR * pow(KDL, 2.0)))

Rate rules

Algebraic rules

Trigger Assignments